Data on one enzyme class from the literature (BRENDA) (part 4 of 4)
Reaction and mechanism in Xenopus laevis: ATP + H2O + polypeptide = ADP + phosphate + unfolded polypeptide (belongs to the AAA-type superfamily and, like EC 3.6.4.5, minus-end-directed kinesin ATPase, is involved in channel gating and polypeptide unfolding before proteolysis in the proteasome. Six ATPase subunits are present in the regulatory particle (RP) of 26S proteasome) [Ito 1997, Gorbea 2000]
Natural substrates and products in Xenopus laevis: ATP + H2O + polypeptide -> ADP + phosphate + unfolded polypeptide [Ito 1997, Gorbea 2000]
Source tissue in Xenopus laevis: egg [Gorbea 2000]
Natural substrates and products in Sus scrofa: ATP + H2O + polypeptide -> ADP + phosphate + unfolded polypeptide [Satoh 2001]
Source tissue in Sus scrofa: cardiac muscle [Satoh 2001]
Post-translational modification in Sus scrofa: phosphoprotein (assembly of the 26S proteasome is regulated by phosphorylation of p45/Rpt6) [Satoh 2001]
Reaction and mechanism in Arabidopsis sp.: ATP + H2O + polypeptide = ADP + phosphate + unfolded polypeptide (belongs to the AAA-type superfamily and, like EC 3.6.4.5, minus-end-directed kinesin ATPase, is involved in channel gating and polypeptide unfolding before proteolysis in the proteasome. Six ATPase subunits are present in the regulatory particle (RP) of 26S proteasome) [Ito 1997]
Natural substrates and products in Arabidopsis sp.: ATP + H2O + polypeptide -> ADP + phosphate + unfolded polypeptide [Ito 1997]
Cloning in Arabidopsis sp.: several subunit genes of the 20S catalytic core and the 19/22S regulatory complex have been isolated, MBP1 gene of the 19/22S regulatory complex cloned [Ito 1997]
Reaction and mechanism in Drosophila sp. (in: flies): ATP + H2O + polypeptide = ADP + phosphate + unfolded polypeptide (belongs to the AAA-type superfamily and, like EC 3.6.4.5, minus-end-directed kinesin ATPase, is involved in channel gating and polypeptide unfolding before proteolysis in the proteasome. Six ATPase subunits are present in the regulatory particle (RP) of 26S proteasome) [Certad 1999]
Natural substrates and products in Drosophila sp. (in: flies): ATP + H2O + polypeptide -> ADP + phosphate + unfolded polypeptide [Certad 1999]
Reaction and mechanism in Entamoeba histolytica / Trypanosoma cruzi: ATP + H2O + polypeptide = ADP + phosphate + unfolded polypeptide (belongs to the AAA-type superfamily and, like EC 3.6.4.5, minus-end-directed kinesin ATPase, is involved in channel gating and polypeptide unfolding before proteolysis in the proteasome. Six ATPase subunits are present in the regulatory particle (RP) of 26S proteasome) [Certad 1999]
Natural substrates and products in Entamoeba histolytica / Trypanosoma cruzi: ATP + H2O + polypeptide -> ADP + phosphate + unfolded polypeptide [Certad 1999]
Inhibitors (-) in Entamoeba histolytica / Trypanosoma cruzi: lactacystin [Certad 1999]
Reaction and mechanism in Methanosarcina thermophila: ATP + H2O + polypeptide = ADP + phosphate + unfolded polypeptide (belongs to the AAA-type superfamily and, like EC 3.6.4.5, minus-end-directed kinesin ATPase, is involved in channel gating and polypeptide unfolding before proteolysis in the proteasome. Six ATPase subunits are present in the regulatory particle (RP) of 26S proteasome) [Zwickl 1999, Wilson 2000]
Natural substrates and products in Methanosarcina thermophila: ATP + H2O + polypeptide -> ADP + phosphate + unfolded polypeptide [Zwickl 1999, Wilson 2000]
Cloning in Methanosarcina thermophila: complete genome sequenced [Zwickl 1999]
Reaction and mechanism in Methanothermobacter thermautotrophicus / Pyrobaculum aerophilum / Pyrococcus horikoshii: ATP + H2O + polypeptide = ADP + phosphate + unfolded polypeptide (belongs to the AAA-type superfamily and, like EC 3.6.4.5, minus-end-directed kinesin ATPase, is involved in channel gating and polypeptide unfolding before proteolysis in the proteasome. Six ATPase subunits are present in the regulatory particle (RP) of 26S proteasome) [Zwickl 1999]
Natural substrates and products in Methanothermobacter thermautotrophicus / Pyrobaculum aerophilum / Pyrococcus horikoshii: ATP + H2O + polypeptide -> ADP + phosphate + unfolded polypeptide [Zwickl 1999]
Cloning in Methanothermobacter thermautotrophicus / Pyrobaculum aerophilum / Pyrococcus horikoshii: complete genome sequenced [Zwickl 1999]
Natural substrates and products in Methanocaldococcus jannaschii ATCC 43067: ATP + H2O + polypeptide -> ADP + phosphate + unfolded polypeptide [Snoberger 2018]; CTP + H2O + polypeptide -> CDP + phosphate + unfolded polypeptide [Snoberger 2018]
Substrates and products in Methanocaldococcus jannaschii ATCC 43067: ATP + H2O + polypeptide GFPssrA -> ADP + phosphate + unfolded polypeptide GFPssrA [Snoberger 2018]
Reaction and mechanism in Schizosaccharomyces pombe: ATP + H2O + polypeptide = ADP + phosphate + unfolded polypeptide (belongs to the AAA-type superfamily and, like EC 3.6.4.5, minus-end-directed kinesin ATPase, is involved in channel gating and polypeptide unfolding before proteolysis in the proteasome. Six ATPase subunits are present in the regulatory particle (RP) of 26S proteasome) [Akiyama 1995, Gorbea 2000]
Natural substrates and products in Schizosaccharomyces pombe: ATP + H2O + polypeptide -> ADP + phosphate + unfolded polypeptide [Akiyama 1995, Gorbea 2000]
Reaction and mechanism in Trichormus variabilis: ATP + H2O + polypeptide = ADP + phosphate + unfolded polypeptide (belongs to the AAA-type superfamily and, like EC 3.6.4.5, minus-end-directed kinesin ATPase, is involved in channel gating and polypeptide unfolding before proteolysis in the proteasome. Six ATPase subunits are present in the regulatory particle (RP) of 26S proteasome) [Zwickl 1999, Wilson 2000]
Natural substrates and products in Trichormus variabilis: ATP + H2O + polypeptide -> ADP + phosphate + unfolded polypeptide [Zwickl 1999, Wilson 2000]
Reaction and mechanism in Trypanosoma brucei: ATP + H2O + polypeptide = ADP + phosphate + unfolded polypeptide (belongs to the AAA-type superfamily and, like EC 3.6.4.5, minus-end-directed kinesin ATPase, is involved in channel gating and polypeptide unfolding before proteolysis in the proteasome. Six ATPase subunits are present in the regulatory particle (RP) of 26S proteasome) [Wilson 2000]
Natural substrates and products in Trypanosoma brucei: ATP + H2O + polypeptide -> ADP + phosphate + unfolded polypeptide [Wilson 2000]
Substrates and products in Haloferax volcanii DS2: the Pan proteins are part of the 5-member proteasome isoforms, the five proteins are differentially regulated by a posttranscriptional mechanism, e.g. PanA remains relatively constant, a coiled-coil structure at the N-terminus of Pan is involved in substrate recognition [Reuter 2004]; the Pan proteins are part of the 5-member proteasome isoforms, the five proteins are differentially regulated by a posttranscriptional mechanism, e.g. PanB increases 7fold in the stationary phase, a coiled-coil structure at the N-terminus of Pan is involved in substrate recognition [Reuter 2004]
Subunits in Saccharomyces cerevisiae S288c: hexamer (four of the six ATPase subunits and three of the four regulatory particles (RP) base assembly chaperones form a potential assembly intermediate) [Tomko 2010]
Crystal structure in Saccharomyces cerevisiae S288c: eukaryotic ATPases form a heterohexameric ring with the arrangement Rpt1-Rpt2-Rpt6-Rpt3-Rpt4-Rpt5 (Rp, regulatory particles) in fully assembled proteasomes. This quaternary organization clarifies the functional overlap of specific RP assembly chaperones and leads to the identification of a potential RP assembly intermediate that includes four ATPases (Rpt6-Rpt3-Rpt4-Rpt5) and their cognate chaperones Rpn14, Nas6, and Nas2 [Tomko 2010]
Substrates and products in Saccharomyces cerevisiae YYS40: ATP + H2O + polyubiquitinated Sic60PY-Spectrin12-16-SNAP-His6 protein -> ? [Bhattacharyya 2016]
Natural substrates and products in Archaeoglobus fulgidus ATCC 49558: ATP + H2O + polypeptide -> ADP + phosphate + unfolded polypeptide [Majumder 2019]

Enzyme: EC 5.6.1.5: proteasome ATPase.
Protein in Xenopus laevis: studied in [Ito 1997, Gorbea 2000]
Names used in Xenopus laevis: 26S proteasome [Ito 1997, Gorbea 2000]
Protein in Sus scrofa: studied in [Satoh 2001]
Names used in Sus scrofa: p45/Rpt6 [Satoh 2001]
Protein in Arabidopsis sp.: studied in [Ito 1997]
Protein in Drosophila sp. (in: flies): studied in [Certad 1999]
Names used in Drosophila sp. (in: flies): proteasome S4 ATPase [Certad 1999]
Protein in Entamoeba histolytica / Trypanosoma cruzi: studied in [Certad 1999]
Protein in Methanosarcina thermophila: studied in [Zwickl 1999, Wilson 2000]
Protein in Methanothermobacter thermautotrophicus / Pyrobaculum aerophilum / Pyrococcus horikoshii: studied in [Zwickl 1999]
Protein in Methanocaldococcus jannaschii ATCC 43067: pan (Q58576) [Snoberger 2018]
Protein in Schizosaccharomyces pombe: studied in [Akiyama 1995, Gorbea 2000]
Protein in Trichormus variabilis: studied in [Zwickl 1999, Wilson 2000]
Protein in Trypanosoma brucei: studied in [Wilson 2000]
Protein in Haloferax volcanii DS2: pan1 (D4GUJ7), pan2 (Q5UT56) (pan1 (D4GUJ7): PanA; isozyme PanA; pan2 (Q5UT56): PanB; isozyme PanB) [Reuter 2004]
Protein in Saccharomyces cerevisiae S288c: studied in [Tomko 2010]
Protein in Mycobacterium tuberculosis H37Rv: mpa (P9WQN5) [Sutter 2009]; mpa (P9WQN5) (Mpa-ID, a 150 amino acid interdomain of Mpa, from Pro97 to Glu245) [Wang 2009]
Protein in Saccharomyces cerevisiae YYS40: studied in [Bhattacharyya 2016]
Protein in Archaeoglobus fulgidus ATCC 49558: pan (O28303) [Majumder 2019]

References:
[Akiyama 1995] Akiyama, K.; Yokota, K.; Kagawa, S.; Shimbara, N.; DeMartino, G.N.; Slaughter, C.A.; Noda, C.; Tanaka, K. cDNA cloning of a new putative ATPase subunit p45 of the human 26S proteasome, a homolog of yeast transcriptional factor Sug1p (1995), FEBS Lett., 363, 151-156.
[Ito 1997] Ito, N.; Tomizawa, K.; Tanaka, K.; Matsui, M.; Kendrick, R.E.; Sato, T.; Nakagawa, H. Characterization of 26S proteasome alpha- and beta-type and ATPase subunits from spinach and their expression during early stages of seedling development (1997), Plant Mol. Biol., 34, 307-316.
[Certad 1999] Certad, G.; Abrahem, A.; Georges, E. Cloning and partial characterization of the proteasome S4 ATPase from Plasmodium falciparum (1999), Exp. Parasitol., 93, 123-131.
[Zwickl 1999] Zwickl, P.; Ng, D.; Woo, K.M.; Klenk, H.P.; Goldberg, A.L. An archaebacterial ATPase, homologous to ATPases in the eukaryotic 26 S proteasome, activates protein breakdown by 20 S proteasomes (1999), J. Biol. Chem., 274, 26008-26014.
[Gorbea 2000] Gorbea, C.; Taillandier, D.; Rechsteiner, M. Mapping subunit contacts in the regulatory complex of the 26 S proteasome. S2 and S5b form a tetramer with ATPase subunits S4 and S7 (2000), J. Biol. Chem., 275, 875-882.
[Wilson 2000] Wilson, H.L.; Ou, M.S.; Aldrich, H.C.; Maupin-Furlow, J. Biochemical and physical properties of the Methanococcus jannaschii 20S proteasome and PAN, a homolog of the ATPase (Rpt) subunits of the eucaryal 26S proteasome (2000), J. Bacteriol., 182, 1680-1692.
[Satoh 2001] Satoh, K.; Sasajima, H.; Nyoumura, K.I.; Yokosawa, H.; Sawada, H. Assembly of the 26S proteasome is regulated by phosphorylation of the p45/Rpt6 ATPase subunit (2001), Biochemistry, 40, 314-319.
[Reuter 2004] Reuter, C.J.; Kaczowka, S.J.; Maupin-Furlow, J.A. Differential regulation of the PanA and PanB proteasome-activating nucleotidase and 20S proteasomal proteins of the haloarchaeon Haloferax volcanii (2004), J. Bacteriol., 186, 7763-7772.
[Sutter 2009] Sutter, M.; Striebel, F.; Damberger, F.F.; Allain, F.H.; Weber-Ban, E. A distinct structural region of the prokaryotic ubiquitin-like protein (Pup) is recognized by the N-terminal domain of the proteasomal ATPase Mpa (2009), FEBS Lett., 583, 3151-3157.
[Tomko 2010] Tomko, R.J.; Funakoshi, M.; Schneider, K.; Wang, J.; Hochstrasser, M. Heterohexameric ring arrangement of the eukaryotic proteasomal ATPases: implications for proteasome structure and assembly (2010), Mol. Cell, 38, 393-403.
[Wang 2009] Wang, T.; Li, H.; Lin, G.; Tang, C.; Li, D.; Nathan, C.; Darwin, K.H.; Li, H. Structural insights on the Mycobacterium tuberculosis proteasomal ATPase Mpa (2009), Structure, 17, 1377-1385.
[Bhattacharyya 2016] Bhattacharyya, S.; Renn, J.P.; Yu, H.; Marko, J.F.; Matouschek, A. An assay for 26S proteasome activity based on fluorescence anisotropy measurements of dye-labeled protein substrates (2016), Anal. Biochem., 509, 50-59 .
[Snoberger 2018] Snoberger, A.; Brettrager, E.; Smith, D. Conformational switching in the coiled-coil domains of a proteasomal ATPase regulates substrate processing (2018), Nat. Commun., 9, 2374 .
[Majumder 2019] Majumder, P.; Rudack, T.; Beck, F.; Danev, R.; Pfeifer, G.; Nagy, I.; Baumeister, W. Cryo-EM structures of the archaeal PAN-proteasome reveal an around-the-ring ATPase cycle (2019), Proc. Natl. Acad. Sci. USA, 116, 534-539 .